Regulon: CueR regulon
Organism: Silicibacter pomeroyi DSS-3
Source: RegPrecise 3
Regulator type: Transcription factor
Regulation mode: activator (repressor)
Size: 2 genes in 1 operons
Method: comparative genomics reconstruction; positions are relative to the first gene's start codon
Biological process: Copper resistance
Effector: Copper ion, (Cu+)
Regulator family: MerR
Regulator locus tag: SPO0793
Regulog: CueR - Rhodobacterales

Regulated operons:
Operon copA-cueR
  Site: ACCTTCCCGTGACTGGAACCC at -58 (score 4.7)
  copA (SPO0794): Copper-translocating P-type ATPase (EC 3.6.3.4)
  cueR (SPO0793): Copper-responsive transcriptional regulator, MerR family
